Type: protein
Organism: Homo sapiens

Curated causal relations that act on it:
HNF4G (Hepatocyte nuclear factor 4-gamma) increases the expression of [this protein] by transcriptional regulation.
  Evidence (PMID 23896584; Homo sapiens, UM-UC-3 cell): Transcription was activated by HNF4G in reporter assays using the promoter/enhancer region of the [this protein] gene. The endogenous expression of the [this protein] gene was suppressed by knockdown of HNF4G.

PRKAA2 (5'-AMP-activated protein kinase catalytic subunit alpha-2) down-regulates the activity of [this protein] by phosphorylation at Thr110 (LQSVKRLtYPGIKVV).
  Evidence (PMID 21228273; Chlorocebus aethiops, COS-7 cell): We found that AMPK phosphorylated Thr-110 of human [this protein], which inhibits its enzymatic activity.

Regulated entity: HAS2
Identifier: Q92819
Protein name: Hyaluronan synthase 2